SynGO synapse annotation of Trim3
GO-CAM causal activity model. Organism: Rattus norvegicus.
Rationale: 25/5/2017 Pim TRIM3 was picked up in this paper as a protein with E3-ligase activity (Fig.3) that regulates the protein levels of Shank1A/GKAP (Fig.1). TRIM3 regulates the synaptic (authors have measured GKAP densities/spots around dendritic segments indicative of PSDs localized on dendritic spines) levels of GKAP in a neuronal activity (TTX, bicuculine) dependent manner (Fig.4). Likewise, perturbation of TRIM3 results in change of dendritic spine morphology (GKAP mislocalized and is a scaffolding protein of the PSD; Fig.5). the This could be used for BP annotation against term: 'ubiquitin protein ligase activity (GO:0061630)' regulates 'protein catabolic process (GO:0030163)' occurs_in 'postsynapse (GO:0098794)' From CC annotation in ticket #509 Fig. 2c: biochemical fractionation shows TRIM3 synaptic enrichment. Fig. 2d: TRIM3 is localized at postsynaptic site Litteral: "Subcellular fractionation of rat forebrain showed TRIM3 to be particularly abundant in the light membrane fraction (P3), and sparse in the cytosol (S3) (Figure 2C). TRIM3 was also present in the Triton X-100-resistant PSD fractions (PSDI and PSD II), which corroborates its detection in the PSD by mass spectrometry [22]. However, TRIM3 is not enriched in the PSD like PSD-95 and is extracted by Sarkosyl detergent (PSDIII), indicating that TRIM3 is not tightly associated with the PSD (Figure 2B). By immunostaining, TRIM3 was widely distributed in a micropunctate pattern throughout the cell body, axon, and dendrites of cultured hippocampal neurons (Figure 2C)". Experimental description: Fig.1: "The GFP-Shank1A plasmid was cotransfected into primary **rat** hippocampal neurons (DIV 14)" + RNAi KD Fig.3: "COS-7 cells were cotransfected with a plasmid expressing an epitope-tagged target protein (either GKAP, Shank1A, Shank2, or PSD-95) and either an empty vector (Control) or a FLAG-tagged E3 ligase (**rat** TRIM3, TRIM9, or human Mdm2)." Fig.4: "**Rat** hippocampal neurons were transfected at DIV14 with β-galactosidase (β-gal) and either empty vector, wildtype TRIM3, or TRIM3/264 ..." (FLAG-TRIM3 is rat species) Fig.5: also rat neurons and rat FLAG-TRIM3
Gene products: Trim3

Annotated activities:
1. activity of Trim3 [RNAi, cell fractionation, cell-based assay, confocal microscopy, over expression analysis, qualitative western immunoblotting: PMID 20352094]
   part of: regulation protein catabolic process at postsynapse (occurs in glutamatergic synapse (part of hippocampal formation)) [PMID 20352094]